CDA (Homo sapiens): relations recorded in Comparative Toxicogenomics Database
Gene-to-gene relations here were derived automatically, often by joining two papers through a shared chemical. They need not mean that one gene acts on the other.

CDA controls consumption of 5-aza-2'-deoxycytidine [PMID 17616700]; 5-fluorocytidine [PMID 21804305].
CDA has its expression controlled by NOG [PMID 27188386]; TGFB1 [PMID 30165855].
CDA has its state changed by AQP7 [PMID 11972053, 32406909]; AQP9 [PMID 11972053, 19341753, 32406909]; AS3MT [PMID 28537708, 32406909]; CTSL [PMID 23968587, 32406909]; GSTO1 [PMID 16930657, 32406909]; PNP [PMID 12928150, 19248796, 32406909]; SLCO1B1 [PMID 16479312, 32406909].
CDA is affected by 17beta-estradiol [PMID 17404688, 30165855]; 2,3,7,8-tetrachlorodibenzodioxine [PMID 19933214, 20106945, 21632981, 33387578]; Lactic Acid [PMID 30851411]; aflatoxin B1 [PMID 27153756, 30157460]; all-trans-retinoic acid [PMID 33167477]; arsenite(3-) [PMID 32406909]; benzo[a]pyrene [PMID 19770486, 27901495, 32234424]; bisphenol A [PMID 25181051, 30903817]; cadmium atom [PMID 21120746]; calciol [PMID 18537153]; calcitriol [PMID 16002434]; celastrol [PMID 27374097]; cisplatin [PMID 27392435]; copper(II) sulfate [PMID 19549813]; crizotinib [PMID 22973962]; cyclosporin A [PMID 20106945, 25562108]; dorsomorphin [PMID 27188386]; entinostat [PMID 26272509, 27188386]; formaldehyde [PMID 27664576]; hydrogen peroxide [PMID 20044591]; isotretinoin [PMID 20436886]; phenylmercury acetate [PMID 26272509, 27188386]; progesterone [PMID 17404688]; protein kinase inhibitor [PMID 28003376]; quercetin [PMID 21632981].
CDA is affected by silicon dioxide [PMID 25351596, 25895662]; sodium arsenite [PMID 22714537]; sulforaphane [PMID 26833863, 31838189]; testosterone [PMID 33359661]; valproic acid [PMID 23179753, 24383497, 24535564, 26272509, 27188386].
CDA is in a complex with G3BP1.